Curated chemical-gene interactions, Comparative Toxicogenomics Database
Organism: Mus musculus

Interactions in context:
- the compound inhibits the reaction [Lipopolysaccharides results in increased expression of IL6 protein] (PMID 16081681)
- the compound inhibits the reaction [Lipopolysaccharides results in increased expression of TNF protein] (PMID 16081681)

Compound: N'-(2-phenylallyl)hydrazine (MeSH C506836)
